Source: MetaCyc pathway diagram

Processes:
1. ATP + thr + H+ => diphosphate + (L-threonyl)adenylate
2. (L-threonyl)adenylate + a [DhbF non-ribosomal peptide synthase] => AMP + H+ + an L-threonyl-[DhbF non-ribosomal peptide synthase]
3. a 2,3-dihydroxybenzoyl-glycyl-[DhbF non-ribosomal peptide synthase] + an L-threonyl-[DhbF non-ribosomal peptide synthase] => a 2,3-dihydroxybenzoyl-glycyl-L-arginyl-[DhbF non-ribosomal peptide synthase] + a [DhbF non-ribosomal peptide synthase] + H+
   catalysed by: holo-[DhbF non-ribosomal peptide synthase]
4. ATP + gly => (glycyl)adenylate + diphosphate
5. (glycyl)adenylate + a [DhbF non-ribosomal peptide synthase] => AMP + a glycyl-[DhbF non-ribosomal peptide synthase]
6. a 2,3-dihydroxybenzoyl-[DhbB aryl-carrier protein] + a glycyl-[DhbF non-ribosomal peptide synthase] => H+ + a 2,3-dihydroxybenzoyl-glycyl-[DhbF non-ribosomal peptide synthase] + a holo-[DhbB aryl-carrier protein]
   catalysed by: holo-[DhbF non-ribosomal peptide synthase]
7. chorismate <=> isochorismate
   catalysed by: EntC; MenF; isochorismate synthase [chloroplast]; DhbC; VibC; isochorismate synthase; MenF (needs or is activated by Mg2+) (inhibited by L-dithiothreitol, 2-mercaptoethanol, N-ethylmaleimide); salicylate synthase; PchA
8. H2O + isochorismate => (2S,3S)-2,3-dihydroxy-2,3-dihydrobenzoate + pyruvate
   catalysed by: VibB; b0595; DhbB
9. NAD+ + (2S,3S)-2,3-dihydroxy-2,3-dihydrobenzoate => 2,3-dihydroxybenzoate + H+ + NADH
   catalysed by: EntA; DhbA; VibA
10. 2,3-dihydroxybenzoate + ATP + H+ => (2,3-dihydroxybenzoyl)adenylate + diphosphate
   catalysed by: VibE
11. a holo-[DhbB aryl-carrier protein] + (2,3-dihydroxybenzoyl)adenylate => a 2,3-dihydroxybenzoyl-[DhbB aryl-carrier protein] + AMP + H+
12. 3 a 2,3-dihydroxybenzoyl-glycyl-L-arginyl-[DhbF non-ribosomal peptide synthase] => 3 a [DhbF non-ribosomal peptide synthase] + bacillibactin
   catalysed by: holo-[DhbF non-ribosomal peptide synthase]

This is the pathway bacillibactin biosynthesis

Identifier: PWY-5903
